MNXR187694: reaction in the MetaNetX namespace

Reaction: UDP (MNXM1102128) + H(+) (MNXM1) + CPD-19686 (MNXM744263) = UDP-alpha-D-galactose (MNXM1104754) + GLUCOSAMINYL-13-N-ETCETERA-GALACTOSAMINY (MNXM730521)
Mass and charge balanced.
Compounds:
- UDP (MNXM1102128; chebi:58223), C9H11N2O12P2, charge -3, SMILES O=C1C=CN([C@@H]2O[C@H](COP(=O)([O-])OP(=O)([O-])[O-])[C@@H](O)[C@H]2O)C(=O)N1
- H(+) (MNXM1; mnx:PROTON), H, charge 1, SMILES [H+]
- CPD-19686 (MNXM744263; seedM:cpd36599), C25H41N3O17*3, charge 1, SMILES [*][NH2+][C@H](C([*])=O)C([*])O[C@H]1O[C@H](CO)[C@H](O)[C@H](O[C@@H]2O[C@H](CO)[C@@H](O)[C@H](O[C@@H]3O[C@H](CO)[C@H](O)[C@H](O)[C@H]3O)[C@H]2NC(C)=O)[C@H]1NC(C)=O
- UDP-alpha-D-galactose (MNXM1104754; chebi:66914), C15H22N2O17P2, charge -2, SMILES O=C1C=CN([C@@H]2O[C@H](COP(=O)([O-])OP(=O)([O-])O[C@H]3O[C@H](CO)[C@H](O)[C@H](O)[C@H]3O)[C@@H](O)[C@H]2O)C(=O)N1
- GLUCOSAMINYL-13-N-ETCETERA-GALACTOSAMINY (MNXM730521; seedM:cpd27104), C19H31N3O12*3, charge 1, SMILES [*][NH2+][C@H](C([*])=O)C([*])O[C@H]1O[C@H](CO)[C@H](O)[C@H](O[C@@H]2O[C@H](CO)[C@@H](O)[C@H](O)[C@H]2NC(C)=O)[C@H]1NC(C)=O

The same reaction in each source database:
- ModelSEED rxn47891: GLUCOSAMINYL-13-N-ETCETERA-GALACTOSAMINY + UDP-D-galactopyranose = UDP + CPD-19686
